# (S)-Norlaudanosoline
KEGG compound C02916
Also called: (S)-Tetrahydropapaveroline

Properties
* Formula: C16H17NO4
* Exact mass: 287.1158
* Mol weight: 287.31

Reactions
* 3,4-Dihydroxyphenylacetaldehyde + Dopamine <=> (S)-Norlaudanosoline + H2O (R04084, EC 3.5.99.14)
* S-Adenosyl-L-methionine + (S)-Norlaudanosoline <=> S-Adenosyl-L-homocysteine + (S)-6-O-Methylnorlaudanosoline (R05214, EC 2.1.1.128)

Pathways
* Isoquinoline alkaloid biosynthesis (map00950)
* Biosynthesis of secondary metabolites (map01110)

Classification
* Phytochemical compounds > Alkaloids > Alkaloids derived from tyrosine > Isoquinoline alkaloids

Cross-references
* PubChem: 5839
* PDB-CCD: 2H4[PDBj]
* NIKKAJI: J761.884K
